Regulon: PhnF regulon
Organism: Burkholderia phymatum STM815
Source: RegPrecise 3
Regulator type: Transcription factor
Regulation mode: repressor
Size: 13 genes in 3 operons
Method: comparative genomics reconstruction; positions are relative to the first gene's start codon
Biological process: Phosphonate utilization
Regulator family: GntR/Others
Regulator locus tag: Bphy_3772
Regulog: PhnF - Burkholderia

Regulated operons:
- phnF-rcsF-phnN. Site: TCTAAACGTCTAGACGTTTGTA at -128 (score 6.8). Genes: phnF (Bphy_3772): Transcriptional regulator for phosphonate utilization, GntR family; rcsF (Bphy_3771): Protein RcsF involved in phosphonates utilization; phnN (Bphy_3770): Ribose 1,5-bisphosphokinase activity (phosphoribosyl diphosphate forming).
- phnG-phnH-phnI-phnJ-phnK-phnL-phnM. Site: TACAAACGTCTAGACGTTTAGA at -90 (score 6.8). Genes: phnG (Bphy_3773): Methylphosphonate degradation complex, carbon-phosphorus lyase subunit PhnG; phnH (Bphy_3774): Methylphosphonate degradation complex, carbon-phosphorus lyase subunit PhnH; phnI (Bphy_3775): Methylphosphonate degradation complex, carbon-phosphorus lyase subunit PhnI; phnJ (Bphy_3776): Methylphosphonate degradation complex, carbon-phosphorus lyase subunit PhnJ; phnK (Bphy_3777): Methylphosphonate degradation complex, carbon-phosphorus lyase subunit PhnK; phnL (Bphy_3778): Methylphosphonate degradation complex, carbon-phosphorus lyase subunit PhnL; phnM (Bphy_3779): Alpha-D-ribose-1-methylphosphonate-5-triphosphate hydrolase.
- phnC-phnD-phnE. Sites: TGCAAAGATATAGTCGTCTAGA at -111 (score 4.7); TATAGTCGTCTAGATGTTGCGA at -103 (score 4.9). Genes: phnC (Bphy_4623): Phosphonate ABC transporter ATP-binding protein (TC 3.A.1.9.1); phnD (Bphy_4622): Phosphonate ABC transporter phosphate-binding periplasmic component (TC 3.A.1.9.1); phnE (Bphy_4621): Phosphonate ABC transporter permease protein phnE (TC 3.A.1.9.1).
